# Filibuvir (USAN/INN)
KEGG drug D09616

[Properties]
  Formula: C29H37N5O3
  Exact mass: 503.2896
  Mol weight: 503.64

[Efficacy]
  Antiviral, NS5B polymerase inhibitor

[Targets]
  HCV NS5B polymerase

[Pathways of the targets]
  Viral genome structure (ko03230)
  Viral replication (ko03240)
  Hepatitis C (ko05160)

[Class]
  Antiviral
  DG03198  Anti-HCV agent
  DG02000  HCV NS5B polymerase inhibitor

[Classification]
  Drug groups > Antiviral > DG03198  Anti-HCV agent > DG02000  HCV NS5B polymerase inhibitor
  Antimicrobials > Antivirals > Genome replication inhibitor > HCV NS5A/NS5B inhibitor

[Comment]
  HCV NS5B is RNA-dependent RNA polymerase(RdRP).
  Treatment of Hepatitis C infection

[Cross-references]
  CAS: 877130-28-4
  PubChem: 124490356
  ChEBI: 177773
  PDB-CCD: AG0[PDBj]
  LigandBox: D09616
